TSC22D1-AS1 (Homo sapiens): relations recorded in Comparative Toxicogenomics Database
Pathway Commons computed the links between genes from records about chemicals. Many just mean that two genes share a chemical or a treatment in the cited papers.

TSC22D1-AS1 has its expression controlled by NOG [PMID 27188386].
TSC22D1-AS1 is affected by (+)-catechin [PMID 24763279]; bisphenol A [PMID 31715268]; cisplatin [PMID 27392435]; dorsomorphin [PMID 27188386]; triclosan [PMID 30510588]; valproic acid [PMID 27188386].